Possible Homo sapiens genes, matched automatically to the figure's text: NUCLEOLIN, MDM2, PTEN, MTOR

Caption: Hierarchy of nucleolar stress-induced neuroprotection. RNA polymerase I (RNA pol I) is critical for the synthesis of ribosomal RNA (rRNA) and ribosomes, and is regulated by the transcription factor TIF-IA. A variety of protein kinases activated in response to mitogenic signals, growth stimuli, and cellular energy status or in response to oxidative or endoplasmic reticulum stress regulate TIF-IA at distinct serine residues. In HD, the action of nucleolin, which is required for RNA pol I-mediated transcription, is interfered with by expanded CAG RNA molecules and leads to CpG hypermethylation of upstream control elements in the RNA pol I promoter and a reduction in rRNA transcription. Under normal conditions the E3 ubiquitin ligase MDM2 (in mice; HDM2 in human) and proteasome-dependent degradation keeps the transcription factor p53 at low basal levels. Following nucleolar stress various nucleolar proteins (RNPs) inactivate MDM2, thereby stabilizing and increasing p53 levels. Elevated nuclear p53 levels lead to upregulation of phosphatase and tensin homolog deleted on chromosome 10 (PTEN), which suppresses the mTOR pathway, which is the major inhibitory signal that shuts off autophagy in the presence of growth factors and abundant nutrients. While p53-dependent induction of PTEN, inhibition of mTOR signaling, and autophagy promote neuronal survival and delay neuronal death, MSNs eventually still succumb to p53-independent apoptosis
Paper: The nucleolus fine-tunes the orchestration of an early neuroprotection response in neurodegeneration. J D Erickson, et al. Cell Death Differ. 2013 Nov;20(11):1435-1437. PMC3792429, F1
Pathway figure: Hierarchy of nucleolar stress-induced neuroprotection
